MAPK signaling transduction in mammalian cells
Dietary phytochemicals and cancer prevention: Nrf2 signaling, epigenetics, and cell death mechanisms in blocking cancer initiation and progression. Jong Hun Lee, et al. Pharmacol Ther. ;137(2):153-171. PMC3694988, F2

MAPK signaling transduction in mammalian cells. Activation of MAPK is regulated by hierarchical cascade known as the MAPK module. Mitogens such as growth factors, cytokines, and environmental stress typically activate MAP3Ks, subsequently resulting in phosphorylation of MAP2Ks. Phosphorylated MAP2Ks activate terminal MAPKs such as Erk1/2, p38, and JNK/SAPK through phosphorylating specific threonine (T) and tyrosine (Y) residues of T-X-Y motif. Several downstream targets of MAPKs including p90RSK and transcription factors such as Elk-1, MEF-2, ATF-2, and c-JUN are specifically activated and resulted in subsequent diverse cellular events, including cell survival, proliferation, differentiation, and apoptosis. The exposure to chemopreventive dietary phytochemicals can activate MAPK pathway, leading to gene expression, apoptotic cell death and differentiation of cancer cells.
